Umbelliferose
KEGG compound C08251
Also called: beta-D-Fructofuranosyl 2-O-alpha-D-galactopyranosyl-beta-D-glucopyranoside

Properties
- Formula: C18H32O16
- Exact mass: 504.1690
- Mol weight: 504.44

Cross-references
- CAS: 546-60-1
- PubChem: 10450
- KNApSAcK: C00001153
- NIKKAJI: J2.765.431B
